Reaction: NAD+ + H2O + N4-Acetylaminobutanal <-> NADH + H+ + 4-Acetamidobutanoate (SABIO-RK)
Pathways: Arginine and proline metabolism; Metabolic pathways
KEGG Reaction: R05050
MetaNetX Reaction: MNXR101805
Rhea Reaction: 31233
MetaCyc Reaction: RXN-37

Homo sapiens: aldehyde dehydrogenase (NAD+) (EC 1.2.1.3), ALDH9A1 (P49189). Source: Aldehyde dehydrogenase from adult human brain that dehydrogenates gamma-aminobutyraldehyde: purification, characterization, cloning and distribution (PMID 8645224).
  NAD+ + H2O + N4-Acetylaminobutanal => H+ + NADH + 4-Acetamidobutanoate; tissue brain; rate law Michaelis-Menten; pH 7.4, 25 °C; concentration(NAD+) 0.0005 M, Km(N4-Acetylaminobutanal) 0.00011 M
  N4-Acetylaminobutanal + NAD+ + H2O => NADH + 4-Acetamidobutanoate + H+; tissue liver; rate law Michaelis-Menten; pH 7.4, 25 °C; Km(N4-Acetylaminobutanal) 0.0001 M, concentration(NAD+) 0.0005 M